MNXR120153: reaction in the MetaNetX namespace

Reaction: 2,3-bis-O-geranylgeranyl-sn-glycero-1-phospho-3'-sn-glycerol 1-phosphate (MNXM148083) + H2O (WATER) = 2,3-bis-O-geranylgeranyl-sn-glycero-1-phospho-3'-sn-glycerol (MNXM42523) + phosphate (MNXM9)
Mass and charge balanced.
Compounds:
- 2,3-bis-O-geranylgeranyl-sn-glycero-1-phospho-3'-sn-glycerol 1-phosphate (MNXM148083; metacycM:CPD-17764), C46H77O11P2, charge -3, SMILES CC(C)=CCC/C(C)=C/CC/C(C)=C/CC/C(C)=C/COC[C@@H](COP(=O)([O-])OC[C@H](O)COP(=O)([O-])[O-])OC/C=C(\C)CC/C=C(\C)CC/C=C(\C)CCC=C(C)C
- H2O (WATER; mnx:WATER), H2O, charge 0, SMILES [H]O[H]
- 2,3-bis-O-geranylgeranyl-sn-glycero-1-phospho-3'-sn-glycerol (MNXM42523; metacycM:CPD-11920), C46H78O8P, charge -1, SMILES CC(C)=CCC/C(C)=C/CC/C(C)=C/CC/C(C)=C/COC[C@@H](COP(=O)([O-])OC[C@H](O)CO)OC/C=C(\C)CC/C=C(\C)CC/C=C(\C)CCC=C(C)C
- phosphate (MNXM9; chebi:43474), HO4P, charge -2, SMILES [H]OP(=O)([O-])[O-]
EC numbers: 3.1.3

The same reaction in each source database:
- MetaCyc RXN-16517: 2,3-bis-O-geranylgeranyl-sn-glycero-1-phospho-3'-sn-glycerol 1-phosphate + H2O = 2,3-bis-O-geranylgeranyl-sn-glycero-1-phospho-3'-sn-glycerol + phosphate
- ModelSEED rxn45825: H2O + archaetidylglycerol phosphate = Phosphate + archaetidylglycerol
